LIF protects cardiac myocytes by both genomic and non-genomic means
Pivotal Importance of STAT3 in Protecting the Heart from Acute and Chronic Stress: New Advancement and Unresolved Issues. Fouad A. Zouein, et al. Front Cardiovasc Med. 2015;2:36. PMC4671345, Figure 3

LIF protects cardiac myocytes by both genomic and non-genomic means. Dimerization of gp130 and LIFR activates the associated JAK tyrosine kinases, which phosphorylate recruitment sites for STAT3 and STAT1 (YXXQ), and a scaffold protein SHP2 (YXXV) that is coupled to ERK1/2, ERK5, and phosphoinositide 3-kinase (PI3K)-Akt activation. STAT3 and the SHP2-based signaling pathways are linked to cellular protection and/or cell growth. JAK-mediated STAT3 phosphorylation on Y705 enhances its dimerization and DNA binding. Activated STAT3 induces expression of anti-apoptotic, anti-oxidative stress, and pro-angiogenic genes, and STAT3 S727 phosphorylation boosts gene transcription. In the nucleus, U-STAT3 may affect gene expression either as a transcription factor or by modulating chromatin structure. In parallel, STAT3 has protective actions on mitochondrial function. STAT3 optimizes mitochondrial respiration and limits ROS formation, thereby opposing mPTP opening and ensuring mitochondrial integrity. These non-genomic actions of STAT3 are enhanced by S727 phosphorylation. ERK1/2 and Akt are components of the RISK pathway of cardiac protection that is evoked by pre- and postconditioning. ERK1/2 has protective effects on mitochondria via phosphorylation and inhibition of GSK3-α/β, which prevents mPTP opening. PI3K-Akt signaling also inhibits opening of mPTP via phosphorylation of GSK3-α/β or mitochondrial hexokinase II (HKII). See text for additional details. Adapted with permission from Zouein et al. ().

Candidate Homo sapiens genes, from OCR of the figure and alias matching: LIF, GRB2, RHOA, STAT3, GSK3B, SOD2, MT-CO2, LIFR
